TreR regulon
Thermotoga petrophila RKU-1, RegPrecise 3

Biological process: Trehalose utilization
Effector: Trehalose
Regulator family: ROK
Regulator locus tag: Tpet_0527
Regulog: TreR - Thermotogales
Regulator type: Transcription factor
Regulation mode: repressor
Size: 6 genes in 2 operons
Method: comparative genomics reconstruction; positions are relative to the first gene's start codon

Regulated operons:
Operon amyE-treE-treF-treG
  Site: TTATTTTCATTTAACGAAAAAAA at -143 (score 5.9)
  amyE (Tpet_0953): extracellular alpha-amylase precursor
  treE (Tpet_0954): Trehalose ABC transporter, substrate-binding component
  treF (Tpet_0955): Trehalose ABC transporter, permease component 1
  treG (Tpet_0956): Trehalose ABC transporter, permease component 2
Operon treT-treR
  Site: ATTAATTCAAGTTACGAATAAAT at -38 (score 6.1)
  treT (Tpet_0528): Trehalose synthase, nucleoside diphosphate glucose dependent
  treR (Tpet_0527): Regulator of trehalose utilization TreR, ROK family
